Organism: Homo sapiens

Regulation collected from pathway and interaction resources:
- Signalling regulators without a cited paper, each activates [this gene product]: AURKB, CDK4, CDK6, HIPK4, TGFBR2 [Wang]
- AR (Androgen receptor) regulates transcription of [this gene product] [HTRIdb; PMID 20610535]
- HOXA9 (Homeobox protein Hox-A9) induces transcription of [this gene product] [NTNU.Curated; PMID 19620287]
- hsa-miR-17-5p targets the mRNA of [this gene product] [miRTarBase; PMID 27123834]
- hsa-miR-19a targets the mRNA of [this gene product] [miRTarBase; PMID 27123834]
- hsa-miR-20;hsa-miR-20a targets the mRNA of [this gene product] [miRTarBase; PMID 27123834]
- Binding partners, no direction known: BORCS6 [HuRI, IntAct; PMID 32296183]; FHL2 [HINT, HuRI, IntAct; PMID 33961781, 32296183]; HMGB2 [HuRI, IntAct; PMID 31515488, 32296183]; HOXB6 [HPRD, SPIKE; PMID 10906782, 7729685, 16189514]; NUP58 [HINT, HuRI, IntAct; PMID 35914814, 32296183, 32814053]; PBX2 [HINT, HPRD, IntAct, SPIKE; PMID 19559479, 33961781, 35914814, 9482739]; PBX4 [HINT, HuRI, IntAct; PMID 33961781, 32296183]; VPS37C [HuRI, IntAct; PMID 31515488, 32296183]

Intercellular roles and location: intracellular

Target: PKNOX1
Identifier: P55347
Protein name: Homeobox protein PKNOX1